Organism: Yersinia enterocolitica serotype O:8 / biotype 1B (strain NCTC 13174 / 8081)

Sub-pathway: glycerone phosphate from sn-glycerol 3-phosphate (anaerobic route)
Step 1 of 1: Anaerobic glycerol-3-phosphate dehydrogenase subunit B, gene glpB (YE0213), UniProt A1JIB0, EC 1.1.5.3
  a quinone + sn-glycerol 3-phosphate = dihydroxyacetone phosphate + a quinol [RHEA:18977]
  Cofactors: FMN
  Function: Conversion of glycerol 3-phosphate to dihydroxyacetone. Uses fumarate or nitrate as electron acceptor.
  Evidence for the pathway: by sequence model

Pathway: glycerol degradation via glycerol kinase pathway (polyol metabolism) in Yersinia enterocolitica serotype O:8 / biotype 1B (strain NCTC 13174 / 8081).
